Regulon: YALI0_B14553g regulon (part 2 of 2)
Species: Yarrowia lipolytica CLIB122
Database: YEASTRACT+
Systematic name: YALI0_B14553g
Targets: 2251 genes: 0 with DNA binding evidence, 2251 with expression evidence, 0 with both
Sign: positive means that the factor raises the gene's expression

YALI0_F29678g, YALI0_F29865g, YALI0_F30041g, YALI0_F30107g, YALI0_F30195g, YALI0_F30239g, YALI0_F30261g, YALI0_F30371g, YALI0_F30415g, YALI0_F30437g, YALI0_F30503g, YALI0_F30657g, YALI0_F30921g, YALI0_F30987g, YALI0_F31075g, YALI0_F31229g, YALI0_F31405g, YALI0_F31537g, YALI0_F31581g, YALI0_F31735g, YALI0_F31867g, YALI0_F32065g

RNA-seq analysis - WT vs TF Deletion (indirect evidence; PMID 41042060). Strain PO1a. Condition: Grown in liquid YNB-GlcNAc medium (6.7 g/L yeast nitrogen base without amino acid, 1% GlcNAc) supplemented with 20 mg/L uracil at 30°C and collected at an OD600 of ~ 0.8. Transcription factor gene deletion. Genes positively regulated (1079):
YALI0_A00198g, YALI0_A00440g, YALI0_A00682g, YALI0_A00781g, YALI0_A00891g, YALI0_A00913g, YALI0_A01001g, YALI0_A01111g, YALI0_A01650g, YALI0_A01782g, YALI0_A02310g, YALI0_A02354g, YALI0_A02607g, YALI0_A02629g, YALI0_A02783g, YALI0_A03003g, YALI0_A03025g, YALI0_A03091g, YALI0_A03113g, YALI0_A03421g, YALI0_A03553g, YALI0_A03773g, YALI0_A03971g, YALI0_A04191g, YALI0_A04345g,
YALI0_A04631g, YALI0_A04983g, YALI0_A06347g, YALI0_A06435g, YALI0_A06765g, YALI0_A06787g, YALI0_A06809g, YALI0_A06908g, YALI0_A06974g, YALI0_A07062g, YALI0_A08107g, YALI0_A08129g, YALI0_A08217g, YALI0_A08646g, YALI0_A08668g, YALI0_A09020g, YALI0_A09042g, YALI0_A09449g, YALI0_A09658g, YALI0_A09790g, YALI0_A09856g, YALI0_A10010g, YALI0_A10142g, YALI0_A10164g, YALI0_A10296g,
YALI0_A10549g, YALI0_A10571g, YALI0_A10615g, YALI0_A10813g, YALI0_A11143g, YALI0_A11627g, YALI0_A11869g, YALI0_A12045g, YALI0_A12353g, YALI0_A12441g, YALI0_A12683g, YALI0_A13013g, YALI0_A13387g, YALI0_A13519g, YALI0_A14454g, YALI0_A14630g, YALI0_A14762g, YALI0_A15147g, YALI0_A15400g, YALI0_A15433g, YALI0_A15444g, YALI0_A15466g, YALI0_A15576g, YALI0_A15708g, YALI0_A16170g,
YALI0_A16291g, YALI0_A16610g, YALI0_A16720g, YALI0_A16775g, YALI0_A16797g, YALI0_A16819g, YALI0_A17020g, YALI0_A17127g, YALI0_A17281g, YALI0_A17380g, YALI0_A17424g, YALI0_A17578g, YALI0_A18568g, YALI0_A18612g, YALI0_A18634g, YALI0_A18722g, YALI0_A18810g, YALI0_A18942g, YALI0_A18986g, YALI0_A19074g, YALI0_A19184g, YALI0_A19448g, YALI0_A19470g, YALI0_A19602g, YALI0_A19624g,
YALI0_A19756g, YALI0_A19866g, YALI0_A19888g, YALI0_A19932g, YALI0_A20086g, YALI0_A20108g, YALI0_A20966g, YALI0_A21098g, YALI0_A21153g, YALI0_A21241g, YALI0_A21373g, YALI0_A21461g, YALI0_B00220g, YALI0_B00264g, YALI0_B00572g, YALI0_B00594g, YALI0_B00726g, YALI0_B00858g, YALI0_B00924g, YALI0_B01056g, YALI0_B01144g, YALI0_B01452g, YALI0_B01672g, YALI0_B01694g, YALI0_B01760g,
YALI0_B01826g, YALI0_B02156g, YALI0_B02244g, YALI0_B02332g, YALI0_B02464g, YALI0_B02662g, YALI0_B02852g, YALI0_B03080g, YALI0_B03102g, YALI0_B03212g, YALI0_B03234g, YALI0_B03322g, YALI0_B03366g, YALI0_B03960g, YALI0_B03982g, YALI0_B04048g, YALI0_B04092g, YALI0_B04202g, YALI0_B04752g, YALI0_B04884g, YALI0_B04950g, YALI0_B05104g, YALI0_B05346g, YALI0_B05412g, YALI0_B05478g,
YALI0_B05632g, YALI0_B05720g, YALI0_B05786g, YALI0_B05830g, YALI0_B05918g, YALI0_B05962g, YALI0_B06006g, YALI0_B06413g, YALI0_B06534g, YALI0_B06666g, YALI0_B06732g, YALI0_B06809g, YALI0_B06831g, YALI0_B06963g, YALI0_B07095g, YALI0_B07227g, YALI0_B07249g, YALI0_B08008g, YALI0_B08272g, YALI0_B08382g, YALI0_B08514g, YALI0_B08690g, YALI0_B08844g, YALI0_B08899g, YALI0_B08921g,
YALI0_B09273g, YALI0_B09317g, YALI0_B09471g, YALI0_B09625g, YALI0_B09647g, YALI0_B09669g, YALI0_B09845g, YALI0_B09867g, YALI0_B09999g, YALI0_B10516g, YALI0_B10692g, YALI0_B10890g, YALI0_B11088g, YALI0_B11484g, YALI0_B11572g, YALI0_B12078g, YALI0_B12408g, YALI0_B12496g, YALI0_B13090g, YALI0_B13398g, YALI0_B13464g, YALI0_B13552g, YALI0_B13728g, YALI0_B13772g, YALI0_B13816g,
YALI0_B13860g, YALI0_B13948g, YALI0_B14036g, YALI0_B14102g, YALI0_B14355g, YALI0_B14399g, YALI0_B14465g, YALI0_B14575g, YALI0_B14619g, YALI0_B14707g, YALI0_B14729g, YALI0_B14795g, YALI0_B15202g, YALI0_B15304g, YALI0_B16038g, YALI0_B16214g, YALI0_B16280g, YALI0_B16368g, YALI0_B16434g, YALI0_B16610g, YALI0_B16698g, YALI0_B16720g, YALI0_B17380g, YALI0_B17402g, YALI0_B17534g,
YALI0_B17688g, YALI0_B18040g, YALI0_B18282g, YALI0_B18370g, YALI0_B18392g, YALI0_B18502g, YALI0_B18634g, YALI0_B18744g, YALI0_B18898g, YALI0_B19162g, YALI0_B19580g, YALI0_B19734g, YALI0_B19778g, YALI0_B19976g, YALI0_B20108g, YALI0_B20174g, YALI0_B20240g, YALI0_B20394g, YALI0_B20482g, YALI0_B20658g, YALI0_B20878g, YALI0_B20911g, YALI0_B21098g, YALI0_B21142g, YALI0_B21164g,
YALI0_B21208g, YALI0_B21230g, YALI0_B21296g, YALI0_B21406g, YALI0_B21604g, YALI0_B21824g, YALI0_B21912g, YALI0_B22000g, YALI0_B22440g, YALI0_B22506g, YALI0_B22550g, YALI0_B22616g, YALI0_B23012g, YALI0_B23122g, YALI0_B23364g, YALI0_B23430g, YALI0_C00110g, YALI0_C00231g, YALI0_C00319g, YALI0_C00561g, YALI0_C00649g, YALI0_C01111g, YALI0_C01177g, YALI0_C01221g, YALI0_C01411g,
YALI0_C01617g, YALI0_C01760g, YALI0_C02211g, YALI0_C02321g, YALI0_C02651g, YALI0_C02849g, YALI0_C02871g, YALI0_C02893g, YALI0_C02937g, YALI0_C03003g, YALI0_C03047g, YALI0_C03223g, YALI0_C04235g, YALI0_C04345g, YALI0_C04433g, YALI0_C04565g, YALI0_C05104g, YALI0_C05280g, YALI0_C05346g, YALI0_C05621g, YALI0_C05665g, YALI0_C05753g, YALI0_C05797g, YALI0_C05819g, YALI0_C05863g,
YALI0_C06039g, YALI0_C06083g, YALI0_C06127g, YALI0_C06281g, YALI0_C06512g, YALI0_C06556g, YALI0_C06600g, YALI0_C06798g, YALI0_C07326g, YALI0_C07414g, YALI0_C07502g, YALI0_C07909g, YALI0_C08074g, YALI0_C08140g, YALI0_C08481g, YALI0_C08635g, YALI0_C08811g, YALI0_C09262g, YALI0_C09460g, YALI0_C09504g, YALI0_C09548g, YALI0_C09636g, YALI0_C09735g, YALI0_C09779g, YALI0_C09823g,
YALI0_C09889g, YALI0_C10098g, YALI0_C10142g, YALI0_C10428g, YALI0_C10472g, YALI0_C10494g, YALI0_C10604g, YALI0_C10692g, YALI0_C10714g, YALI0_C10736g, YALI0_C10879g, YALI0_C10923g, YALI0_C11055g, YALI0_C11209g, YALI0_C11319g, YALI0_C11385g, YALI0_C11495g, YALI0_C11517g, YALI0_C11671g, YALI0_C11693g, YALI0_C11715g, YALI0_C11803g, YALI0_C11946g, YALI0_C11968g, YALI0_C12056g,
YALI0_C12100g, YALI0_C12144g, YALI0_C12166g, YALI0_C12188g, YALI0_C12254g, YALI0_C12386g, YALI0_C12551g, YALI0_C12617g, YALI0_C12793g, YALI0_C12947g, YALI0_C13354g, YALI0_C13442g, YALI0_C13618g, YALI0_C13794g, YALI0_C14014g, YALI0_C14124g, YALI0_C14322g, YALI0_C14344g, YALI0_C14410g, YALI0_C14564g, YALI0_C14652g, YALI0_C14696g, YALI0_C15237g, YALI0_C15334g, YALI0_C15466g,
YALI0_C15829g, YALI0_C16005g, YALI0_C16027g, YALI0_C16368g, YALI0_C16434g, YALI0_C16456g, YALI0_C16621g, YALI0_C16753g, YALI0_C17017g, YALI0_C17193g, YALI0_C17237g, YALI0_C17567g, YALI0_C17589g, YALI0_C18029g, YALI0_C18183g, YALI0_C18205g, YALI0_C18227g, YALI0_C18315g, YALI0_C18425g, YALI0_C18535g, YALI0_C18733g, YALI0_C18755g, YALI0_C19041g, YALI0_C19195g, YALI0_C19217g,
YALI0_C19382g, YALI0_C19404g, YALI0_C19448g, YALI0_C19624g, YALI0_C19844g, YALI0_C19866g, YALI0_C20141g, YALI0_C20295g, YALI0_C20317g, YALI0_C20339g, YALI0_C20449g, YALI0_C20625g, YALI0_C20911g, YALI0_C21021g, YALI0_C21043g, YALI0_C21318g, YALI0_C21450g, YALI0_C21494g, YALI0_C21604g, YALI0_C21736g, YALI0_C21780g, YALI0_C21934g, YALI0_C21978g, YALI0_C22000g, YALI0_C22066g,
YALI0_C22121g, YALI0_C22341g, YALI0_C22484g, YALI0_C22572g, YALI0_C22704g, YALI0_C22726g, YALI0_C22968g, YALI0_C23078g, YALI0_C23144g, YALI0_C23166g, YALI0_C23276g, YALI0_C23562g, YALI0_C23991g, YALI0_C24013g, YALI0_C24101g, YALI0_C24167g, YALI0_C24255g, YALI0_C24321g, YALI0_C24398g, YALI0_D00385g, YALI0_D00495g, YALI0_D00649g, YALI0_D01155g, YALI0_D01243g, YALI0_D01287g,
YALI0_D01353g, YALI0_D01573g, YALI0_D01628g, YALI0_D01892g, YALI0_D02068g, YALI0_D02123g, YALI0_D02233g, YALI0_D02255g, YALI0_D02321g, YALI0_D02387g, YALI0_D02453g, YALI0_D02893g, YALI0_D03069g, YALI0_D03355g, YALI0_D03509g, YALI0_D03575g, YALI0_D03597g, YALI0_D04312g, YALI0_D04554g, YALI0_D04719g, YALI0_D04895g, YALI0_D04983g, YALI0_D05137g, YALI0_D05159g, YALI0_D05247g,
YALI0_D05313g, YALI0_D05335g, YALI0_D05547g, YALI0_D05621g, YALI0_D05797g, YALI0_D05863g, YALI0_D06083g, YALI0_D06303g, YALI0_D06325g, YALI0_D06413g, YALI0_D06578g, YALI0_D06589g, YALI0_D06611g, YALI0_D06754g, YALI0_D06776g, YALI0_D06842g, YALI0_D06930g, YALI0_D06952g, YALI0_D06974g, YALI0_D07238g, YALI0_D07348g, YALI0_D07414g, YALI0_D07568g, YALI0_D07590g, YALI0_D07766g,
YALI0_D07832g, YALI0_D07854g, YALI0_D07898g, YALI0_D08052g, YALI0_D08492g, YALI0_D08536g, YALI0_D08602g, YALI0_D08690g, YALI0_D08712g, YALI0_D08778g, YALI0_D08976g, YALI0_D09427g, YALI0_D09603g, YALI0_D09713g, YALI0_D09801g, YALI0_D09823g, YALI0_D09867g, YALI0_D09977g, YALI0_D10109g, YALI0_D10131g, YALI0_D10153g, YALI0_D10175g, YALI0_D10234g, YALI0_D10307g, YALI0_D10461g,
YALI0_D10483g, YALI0_D10549g, YALI0_D10769g, YALI0_D10813g, YALI0_D10967g, YALI0_D11066g, YALI0_D11264g, YALI0_D11308g, YALI0_D11352g, YALI0_D11418g, YALI0_D11484g, YALI0_D11528g, YALI0_D11594g, YALI0_D11616g, YALI0_D11627g, YALI0_D11660g, YALI0_D11682g, YALI0_D12254g, YALI0_D12364g, YALI0_D12400g, YALI0_D12474g, YALI0_D12584g, YALI0_D12661g, YALI0_D13024g, YALI0_D13200g,
YALI0_D13706g, YALI0_D13860g, YALI0_D14102g, YALI0_D14322g, YALI0_D14344g, YALI0_D14432g, YALI0_D14542g, YALI0_D14564g, YALI0_D14608g, YALI0_D14630g, YALI0_D14762g, YALI0_D14982g, YALI0_D15304g, YALI0_D15400g, YALI0_D15444g, YALI0_D15598g, YALI0_D15818g, YALI0_D16203g, YALI0_D16269g, YALI0_D16379g, YALI0_D16599g, YALI0_D16775g, YALI0_D16940g, YALI0_D17028g, YALI0_D17072g,
YALI0_D17094g, YALI0_D17446g, YALI0_D17556g, YALI0_D17996g, YALI0_D18271g, YALI0_D18403g, YALI0_D18546g, YALI0_D18920g, YALI0_D19118g, YALI0_D19734g, YALI0_D19888g, YALI0_D19910g, YALI0_D19932g, YALI0_D20042g, YALI0_D20218g, YALI0_D20262g, YALI0_D20460g, YALI0_D20482g, YALI0_D20526g, YALI0_D20768g, YALI0_D20834g, YALI0_D20856g, YALI0_D20878g, YALI0_D20944g, YALI0_D21076g,
YALI0_D21208g, YALI0_D21362g, YALI0_D21406g, YALI0_D21428g, YALI0_D21582g, YALI0_D21593g, YALI0_D21890g, YALI0_D21978g, YALI0_D22022g, YALI0_D22066g, YALI0_D22110g, YALI0_D22132g, YALI0_D22352g, YALI0_D22396g, YALI0_D22484g, YALI0_D22550g, YALI0_D22957g, YALI0_D23067g, YALI0_D23199g, YALI0_D23243g, YALI0_D23309g, YALI0_D23463g, YALI0_D23617g, YALI0_D23683g, YALI0_D23815g,
YALI0_D23881g, YALI0_D23947g, YALI0_D24057g, YALI0_D24145g, YALI0_D24409g, YALI0_D24563g, YALI0_D24728g, YALI0_D24816g, YALI0_D24992g, YALI0_D25080g, YALI0_D25146g, YALI0_D25256g, YALI0_D25520g, YALI0_D25542g, YALI0_D25652g, YALI0_D25740g, YALI0_D25894g, YALI0_D26191g, YALI0_D26510g, YALI0_D26642g, YALI0_D26884g, YALI0_D27192g, YALI0_D27236g, YALI0_D27302g, YALI0_E00242g,
YALI0_E00308g, YALI0_E00484g, YALI0_E01034g, YALI0_E01056g, YALI0_E01188g, YALI0_E01320g, YALI0_E01826g, YALI0_E02046g, YALI0_E02574g, YALI0_E02882g, YALI0_E02904g, YALI0_E03322g, YALI0_E03630g, YALI0_E03740g, YALI0_E03784g, YALI0_E03960g, YALI0_E04070g, YALI0_E04202g, YALI0_E05049g, YALI0_E05093g, YALI0_E05137g, YALI0_E05313g, YALI0_E05467g, YALI0_E05511g, YALI0_E05533g,
YALI0_E05599g, YALI0_E05621g, YALI0_E05709g, YALI0_E05863g, YALI0_E05995g, YALI0_E06589g, YALI0_E06633g, YALI0_E06853g, YALI0_E07051g, YALI0_E07205g, YALI0_E07271g, YALI0_E07337g, YALI0_E07381g, YALI0_E07535g, YALI0_E07744g, YALI0_E07810g, YALI0_E08030g, YALI0_E08184g, YALI0_E08228g, YALI0_E08360g, YALI0_E09064g, YALI0_E09152g, YALI0_E09240g, YALI0_E09284g, YALI0_E09427g,
YALI0_E09559g, YALI0_E09581g, YALI0_E09603g, YALI0_E09801g, YALI0_E09823g, YALI0_E10043g, YALI0_E10065g, YALI0_E10131g, YALI0_E10219g, YALI0_E10285g, YALI0_E10461g, YALI0_E10483g, YALI0_E10571g, YALI0_E10637g, YALI0_E10857g, YALI0_E10901g, YALI0_E10989g, YALI0_E11077g, YALI0_E11121g, YALI0_E11605g, YALI0_E11649g, YALI0_E11671g, YALI0_E11693g, YALI0_E11715g, YALI0_E11913g,
YALI0_E12067g, YALI0_E12419g, YALI0_E12463g, YALI0_E12551g, YALI0_E12617g, YALI0_E12683g, YALI0_E12947g, YALI0_E12991g, YALI0_E13101g, YALI0_E13167g, YALI0_E13211g, YALI0_E13299g, YALI0_E13420g, YALI0_E13662g, YALI0_E13684g, YALI0_E13926g, YALI0_E13948g, YALI0_E13970g, YALI0_E14080g, YALI0_E14146g, YALI0_E14256g, YALI0_E14487g, YALI0_E14663g, YALI0_E14707g, YALI0_E15037g,
YALI0_E15180g, YALI0_E15224g, YALI0_E15246g, YALI0_E15268g, YALI0_E15840g, YALI0_E15906g, YALI0_E15928g, YALI0_E16060g, YALI0_E16346g, YALI0_E16500g, YALI0_E17281g, YALI0_E17391g, YALI0_E17413g, YALI0_E17457g, YALI0_E17545g, YALI0_E17633g, YALI0_E17831g, YALI0_E17875g, YALI0_E18051g, YALI0_E18117g, YALI0_E18238g, YALI0_E18282g, YALI0_E18634g, YALI0_E18788g, YALI0_E19030g,
YALI0_E19184g, YALI0_E19272g, YALI0_E19448g, YALI0_E19514g, YALI0_E19811g, YALI0_E19965g, YALI0_E19987g, YALI0_E20119g, YALI0_E20163g, YALI0_E20603g, YALI0_E20735g, YALI0_E20955g, YALI0_E21109g, YALI0_E21175g, YALI0_E21307g, YALI0_E21395g, YALI0_E21505g, YALI0_E21549g, YALI0_E21626g, YALI0_E21648g, YALI0_E22022g, YALI0_E22242g, YALI0_E22286g, YALI0_E22781g, YALI0_E22902g,
YALI0_E22935g, YALI0_E23045g, YALI0_E23133g, YALI0_E23185g, YALI0_E23408g, YALI0_E23738g, YALI0_E23804g, YALI0_E23991g, YALI0_E24167g, YALI0_E24189g, YALI0_E24211g, YALI0_E24299g, YALI0_E24827g, YALI0_E24915g, YALI0_E25135g, YALI0_E26026g, YALI0_E26169g, YALI0_E26345g, YALI0_E26433g, YALI0_E26807g, YALI0_E27203g, YALI0_E27346g, YALI0_E27764g, YALI0_E27786g, YALI0_E28153g,
YALI0_E28204g, YALI0_E28237g, YALI0_E28259g, YALI0_E28314g, YALI0_E28490g, YALI0_E28941g, YALI0_E28963g, YALI0_E28985g, YALI0_E29249g, YALI0_E29293g, YALI0_E29359g, YALI0_E29579g, YALI0_E29843g, YALI0_E29975g, YALI0_E30481g, YALI0_E30591g, YALI0_E30613g, YALI0_E30745g, YALI0_E30965g, YALI0_E31493g, YALI0_E31691g, YALI0_E31713g, YALI0_E31797g, YALI0_E31845g, YALI0_E32219g,
YALI0_E32395g, YALI0_E32505g, YALI0_E32593g, YALI0_E32703g, YALI0_E32813g, YALI0_E32879g, YALI0_E32989g, YALI0_E33033g, YALI0_E33121g, YALI0_E33429g, YALI0_E33451g, YALI0_E33671g, YALI0_E33693g, YALI0_E34045g, YALI0_E34170g, YALI0_E34243g, YALI0_E34265g, YALI0_E34441g, YALI0_E34529g, YALI0_E34749g, YALI0_E34815g, YALI0_F00132g, YALI0_F00286g, YALI0_F00638g, YALI0_F00682g,
YALI0_F01144g, YALI0_F01166g, YALI0_F01210g, YALI0_F01386g, YALI0_F01408g, YALI0_F01584g, YALI0_F01606g, YALI0_F01628g, YALI0_F01650g, YALI0_F02101g, YALI0_F02211g, YALI0_F02761g, YALI0_F02849g, YALI0_F02893g, YALI0_F03003g, YALI0_F03179g, YALI0_F03300g, YALI0_F04169g, YALI0_F04290g, YALI0_F04466g, YALI0_F04972g, YALI0_F05038g, YALI0_F05192g, YALI0_F05214g, YALI0_F05346g,
YALI0_F05610g, YALI0_F05654g, YALI0_F06314g, YALI0_F06578g, YALI0_F06710g, YALI0_F07216g, YALI0_F07260g, YALI0_F07579g, YALI0_F07601g, YALI0_F07623g, YALI0_F07645g, YALI0_F07689g, YALI0_F07909g, YALI0_F07953g, YALI0_F07975g, YALI0_F08393g, YALI0_F08415g, YALI0_F08525g, YALI0_F08965g, YALI0_F09053g, YALI0_F09251g, YALI0_F09361g, YALI0_F09559g, YALI0_F09625g, YALI0_F09669g,
YALI0_F09988g, YALI0_F10054g, YALI0_F10076g, YALI0_F10197g, YALI0_F10219g, YALI0_F10527g, YALI0_F10769g, YALI0_F11033g, YALI0_F11077g, YALI0_F11099g, YALI0_F11253g, YALI0_F11297g, YALI0_F11429g, YALI0_F11561g, YALI0_F11605g, YALI0_F11627g, YALI0_F11671g, YALI0_F11693g, YALI0_F11737g, YALI0_F11759g, YALI0_F11935g, YALI0_F11957g, YALI0_F11979g, YALI0_F12045g, YALI0_F12353g,
YALI0_F12661g, YALI0_F12727g, YALI0_F12969g, YALI0_F13013g, YALI0_F13035g, YALI0_F13167g, YALI0_F13354g, YALI0_F13387g, YALI0_F13409g, YALI0_F13453g, YALI0_F13937g, YALI0_F14069g, YALI0_F14421g, YALI0_F14795g, YALI0_F14993g, YALI0_F15257g, YALI0_F15279g, YALI0_F15323g, YALI0_F15389g, YALI0_F15477g, YALI0_F15785g, YALI0_F15851g, YALI0_F15873g, YALI0_F15983g, YALI0_F16357g,
YALI0_F16401g, YALI0_F16709g, YALI0_F17028g, YALI0_F17182g, YALI0_F17424g, YALI0_F17798g, YALI0_F17908g, YALI0_F18502g, YALI0_F18568g, YALI0_F18612g, YALI0_F18656g, YALI0_F19118g, YALI0_F19140g, YALI0_F19162g, YALI0_F19272g, YALI0_F19470g, YALI0_F19492g, YALI0_F19580g, YALI0_F19910g, YALI0_F19998g, YALI0_F20152g, YALI0_F20174g, YALI0_F20240g, YALI0_F20306g, YALI0_F20328g,
YALI0_F20592g, YALI0_F20702g, YALI0_F20790g, YALI0_F20900g, YALI0_F20944g, YALI0_F20966g, YALI0_F21010g, YALI0_F21109g, YALI0_F21219g, YALI0_F21406g, YALI0_F21615g, YALI0_F22165g, YALI0_F22187g, YALI0_F22319g, YALI0_F22363g, YALI0_F22367g, YALI0_F22605g, YALI0_F22649g, YALI0_F22693g, YALI0_F22957g, YALI0_F23243g, YALI0_F23309g, YALI0_F23441g, YALI0_F23463g, YALI0_F23551g,
YALI0_F23749g, YALI0_F23837g, YALI0_F24101g, YALI0_F24255g, YALI0_F24277g, YALI0_F24299g, YALI0_F24365g, YALI0_F24409g, YALI0_F24431g, YALI0_F24453g, YALI0_F24761g, YALI0_F24937g, YALI0_F25135g, YALI0_F25487g, YALI0_F25619g, YALI0_F25729g, YALI0_F25773g, YALI0_F25905g, YALI0_F26037g, YALI0_F26125g, YALI0_F26191g, YALI0_F26631g, YALI0_F26675g, YALI0_F26697g, YALI0_F26719g,
YALI0_F26873g, YALI0_F27159g, YALI0_F27313g, YALI0_F27357g, YALI0_F27379g, YALI0_F27423g, YALI0_F27533g, YALI0_F27555g, YALI0_F27907g, YALI0_F28457g, YALI0_F28567g, YALI0_F28611g, YALI0_F28765g, YALI0_F29139g, YALI0_F29161g, YALI0_F29491g, YALI0_F29909g, YALI0_F29975g, YALI0_F30011g, YALI0_F30327g, YALI0_F30613g, YALI0_F30811g, YALI0_F30899g, YALI0_F31020g, YALI0_F31207g,
YALI0_F31273g, YALI0_F31647g, YALI0_F31955g, YALI0_F31999g
